Curated chemical-gene interactions, Comparative Toxicogenomics Database
Organism: Cricetulus griseus

Effects on cell and tissue processes:
- [[Phenobarbital co-treated with beta-Naphthoflavone] results in increased metabolism of the compound] which results in increased cellular response to DNA damage stimulus, in Lung, Fibroblasts, Cell Line (PMID 30842367)
- [[Phenobarbital co-treated with beta-Naphthoflavone] results in increased metabolism of the compound] which results in increased micronucleus organization, in Lung, Fibroblasts, Cell Line (PMID 30842367)

Compound: Chlorpheniramine (MeSH D002744)
